Equation: 7,8-dihydroneopterin + O2 = 7,8-dihydroxanthopterin + glycolaldehyde + formate + H(+)
Left side:
- 7,8-dihydroneopterin: CHEBI:17001; formula C9H13N5O4, charge 0; SMILES Nc1nc2c(c(=O)[nH]1)N=C([C@H](O)[C@H](O)CO)CN2
- O2 [dioxygen]: CHEBI:15379; formula O2, charge 0; SMILES O=O
Right side:
- 7,8-dihydroxanthopterin: CHEBI:85130; formula C6H7N5O2, charge 0; SMILES NC1=NC(=O)C2NC(=O)CNC2=N1
- glycolaldehyde: CHEBI:17071; formula C2H4O2, charge 0; SMILES O=CCO
- formate: CHEBI:15740; formula CHO2, charge -1; SMILES O=C[O-]
- H(+) [hydron]: CHEBI:15378; formula H, charge 1; SMILES [H+]
Reaction SMILES (left to right): NC1=NC2=C(N=C([C@H](O)[C@H](O)CO)CN2)C(=O)N1.O=O>>NC1=NC(=O)C2NC(=O)CNC2=N1.[H]C(=O)CO.[H]C(=O)[O-].[H+]
Status: approved, chemically balanced.

Enzymes curated in Swiss-Prot (4 proteins, 4 organisms):
- Mycobacterium tuberculosis (strain ATCC 25618 / H37Rv): folB (P9WNC5; experimental; PMID:23150985)
- Mycobacterium bovis (strain ATCC BAA-935 / AF2122/97): folB (P0A581; by similarity)
- Mycobacterium leprae (strain TN): folB (O69529; by similarity)
- Mycobacterium tuberculosis (strain CDC 1551 / Oshkosh): folB (P9WNC4; by similarity)

Literature: PMID:23150985

Enzyme classification: EC 1.13.11.81, 7,8-dihydroneopterin oxygenase
Cross-references: KEGG R11037; MetaCyc RXN-16480
Rhea entry RHEA:45332.
